phthalic acid
Rattus norvegicus, Comparative Toxicogenomics Database, MeSH C032279

Phthalic acid results in increased expression of mRNA:
- Cyp3a23-3a1 (PMID 10707959)

Interactions in context:
- [CYP2C6 protein results in increased metabolism of mono-(2-ethylhexyl)phthalate] which results in increased chemical synthesis of phthalic acid (PMID 23545481)
- [CYP3A2 protein results in increased metabolism of mono-(2-ethylhexyl)phthalate] which results in increased chemical synthesis of phthalic acid (PMID 22186153, 23545481)
